Polyunsaturated fatty acid (PUFA) metabolic pathway
Review on docosahexaenoic acid in poultry and swine nutrition: Consequence of enriched animal products on performance and health characteristics. Sophie A. Lee, et al. Anim Nutr. 2019 Mar;5(1):11-21. PMC6406981, F1

Polyunsaturated fatty acid (PUFA) metabolic pathway. Animals are unable to endogenously synthesise linoleic (LA) or α-linolenic acid (LNA) and therefore these essential fatty acids must be consumed from dietary sources. Endogenous desaturases and elongases are responsible for conversion of LA and LNA to the key metabolites: arachidonic acid (AA), docosapentaenoic acid (DPA), eicosapentaenoic acid (EPA) and docosahexaenoic acid (DHA). Desaturase enzymes are the same for both omega-3 and omega-6 pathways, and therefore DHA production may be limited when the LA to LNA ratio of the diet is high.
